Organism: Rhodopseudomonas palustris (strain BisB18)

Member: Phosphoenolpyruvate carboxykinase (ATP), gene pckA (RPC_0599), UniProt Q21BR2, EC 4.1.1.49
  oxaloacetate + ATP = phosphoenolpyruvate + ADP + CO2 [RHEA:18617]
  Cofactors: Mn(2+)
  Location: Cytoplasm
  Evidence for the pathway: by sequence model
Member: Triosephosphate isomerase, gene tpiA (RPC_2471), UniProt Q215B4, EC 5.3.1.1
  D-glyceraldehyde 3-phosphate = dihydroxyacetone phosphate [RHEA:18585]
  Location: Cytoplasm
  Evidence for the pathway: by sequence model

Pathway: gluconeogenesis (carbohydrate biosynthesis) in Rhodopseudomonas palustris (strain BisB18).
